Pathway figure: SB induced G2/M cell cycle arrest in cervical cancer cells through the mitochondrial fission dynamic pathway mediated by Drp1 in vitro and in vivo
Paper: Silibinin Induces G2/M Cell Cycle Arrest by Activating Drp1-Dependent Mitochondrial Fission in Cervical Cancer. Yanting You, et al. Front Pharmacol. 2020;11:271. PMC7080994, F11
Automatic matches of the figure's words to Homo sapiens gene names (unchecked): CRMP1, UTRN, DENR, DNM1L, DAPK2, CDC25C, WARS1

Caption: SB induced G2/M cell cycle arrest in cervical cancer cells through the mitochondrial fission dynamic pathway mediated by Drp1 in vitro and in vivo. SB increased the expression of Drp1 in cervical cancer cells which lead to mitochondrial excessive fission and mitochondrial dysfunction, thereby inducing the G2/M cell cycle arrest and decreasing the expressions of CDK1, cyclin B1, and cdc25C. Blocking Drp1 inactivates mitochondrial fission in cervical cancer cells and alleviates the G2/M cell cycle arrest. Our study suggests that SB can be exploited as a potential medicine for cervical cancer therapeutic prevention and treatment via the Drp1-mediated mitochondrial pathway.
